EC 3.5.3.11, agmatinase (SABIO-RK enzyme)
Other names: agmatine amidinohydrolase; agmatine ureohydrolase; SpeB
Class: Hydrolases > Acting on carbon-nitrogen bonds, other than peptide bonds > In linear amidines

Reactions measured:
- H2O + Agmatine <-> Urea + Putrescine